PMID:18684741 mouse
GO-CAM causal activity model. Organism: Mus musculus.

Activities:
1. RNA polymerase II cis-regulatory region sequence-specific DNA binding, enabled by Dlx3 [PMID 18684741]
   input: Krt32 [PMID 18684741]; Krt35 [PMID 18684741]; Hoxc13 [PMID 18684741]
2. RNA polymerase II cis-regulatory region sequence-specific DNA binding, enabled by Lef1 [PMID 18684741]
   input: Dlx3 [PMID 18684741]
   occurs in: hair follicle [PMID 18684741]
3. activity of Dlx3 [PMID 18684741]
   part of: hair follicle development (occurs in epidermis) [PMID 18684741]
4. activity of Dlx3 [PMID 18684741]
   part of: hair cell differentiation (occurs in epidermis) [PMID 18684741]
5. activity of Dlx3 [PMID 18684741]
   part of: Wnt signaling pathway [PMID 18684741]
6. activity of Dlx3 [PMID 18684741]
   part of: gene expression (input Hoxc13; input Gata3) [PMID 18684741]
7. activity of Dlx3 [PMID 18684741]
   part of: BMP signaling pathway [PMID 18684741]
8. activity of Dlx3 [PMID 18684741]
   part of: hair follicle morphogenesis [PMID 18684741]
9. activity of Dlx3 [PMID 18684741]
   part of: hair follicle cell proliferation (happens during catagen) [PMID 18684741]
10. activity of Dlx3 [PMID 18684741]
   part of: hair cycle [PMID 18684741]
11. activity of Dlx3 [PMID 18684741]
   occurs in: hair cortex [PMID 18684741]
12. activity of Dlx3 [PMID 18684741]
   occurs in: hair inner root sheath [PMID 18684741]
13. activity of Dlx3 [PMID 18684741]
   occurs in: hair matrix stem cell [PMID 18684741]
14. activity of Dlx3 [PMID 18684741]
   occurs in: hair cuticle [PMID 18684741]
15. activity of Dlx3 [PMID 18684741]
   occurs in: hair medulla [PMID 18684741]
16. activity of Krt35 [PMID 18684741]
   occurs in: hair follicle [PMID 18684741]
17. activity of Krt85 [PMID 18684741]
   occurs in: hair follicle [PMID 18684741]
Other statements:
- BMP signaling pathway
- Dlx3
- Gata3
- Hoxc13
- Wnt signaling pathway
- catagen
- epidermis
- gene expression
- hair cell differentiation
- hair cycle
- hair follicle cell proliferation
- hair follicle development
- hair follicle morphogenesis
- molecular_function

Gene products: Dlx3, Gata3, Hoxc13, Krt32, Krt35, Krt85, Lef1